Large-conductance mechanosensitive channel (mscL, b3291, UniProt P0A742)

Organism: Escherichia coli K-12 MG1655
General function: ion transport
Specific function: Mechanosensitive channel that opens in response to stretch forces in the membrane lipid bilayer. Participates in the regulation of osmotic pressure changes within the cell. Forms a nonselective ion channel of 2.5 nanosiemens conductance. Opens at a pressure just below that which would cause cell disruption and death.

Gene Ontology
Function: identical protein binding; integral component of membrane; ion transmembrane transport; ion transport; mechanically-gated ion channel activity; membrane; plasma membrane